RORC (Homo sapiens): relations recorded in Comparative Toxicogenomics Database
Pathway Commons computed the links between genes from records about chemicals. Many just mean that two genes share a chemical or a treatment in the cited papers.

RORC controls expression of IL17A; IL17F; IL22.
RORC has its expression controlled by IFNG [PMID 18453621]; IL1B; IL23A; IL27 [PMID 18453621]; IL4 [PMID 18453621]; PIK3CA [PMID 20453058]; TGFB1 [PMID 27783946, 30165855].
RORC has its state changed by CYP27A1 [PMID 8078928, 22659100, 31195007].
RORC is affected by 14-Deoxy-11,12-didehydroandrographolide [PMID 22101062]; 17beta-estradiol [PMID 19484750, 20106945, 25575267, 30165855, 31614463, 32145629 and 1 more]; 2,3,7,8-tetrachlorodibenzodioxine [PMID 20106945, 21215274, 21724226, 25975270, 26159488, 27783946 and 2 more]; 25-hydroxycholesterol; 3-phenoxybenzoic acid; Arsenic [PMID 22617429]; N(alpha)-methyl-L-tryptophan [PMID 31054353]; N-Nitrosopyrrolidine [PMID 32234424]; O-methyleugenol [PMID 32234424]; Tryptanthrine [PMID 32173427]; aflatoxin B1 [PMID 20106945, 27153756]; azoxystrobin [PMID 20143881]; benzo[a]pyrene [PMID 20106945, 27901495, 32234424]; bifenthrin; bisphenol A [PMID 22659100]; butanal [PMID 26079696]; cadmium atom [PMID 35301059]; calcitriol [PMID 26485663]; cycloprothrin; cyclosporin A [PMID 20106945]; cyhalothrin; digoxigenin [PMID 29981919]; dihydroouabain [PMID 29981919]; endosulfan [PMID 26159488]; fluvalinate.
RORC is affected by folic acid [PMID 21867686]; formaldehyde [PMID 27905399]; fragrance [PMID 24768652]; helveticoside [PMID 29981919]; mevalonic acid [PMID 18453621]; nickel atom [PMID 24768652, 25583101]; paracetamol [PMID 21420995, 26690555, 29067470, 33387578]; prostaglandin E2 [PMID 19273625]; rofecoxib [PMID 17070997]; simvastatin [PMID 18453621]; strophanthidin [PMID 29981919]; sulforaphane [PMID 31838189]; urethane [PMID 28818685]; valproic acid [PMID 29154799].
RORC is in a complex with G6PC1; NPAS2.